CLDN1 (Homo sapiens): relations recorded in PhosphoSitePlus

CLDN1 has its phosphorylation controlled by PRKCA [PMID 31398894]; PRKCB [PMID 31398894].